MNXR150474: (2R)-4-hydroxy-3-oxo-3,4-dihydro-2H-1,4-benzoxazin-2-yl beta-D-glucopyranoside:oxygen oxidoreductase (7-hydroxylating)

Reaction: 2-oxoglutarate + DIBOA beta-D-glucoside + O2 = CO2 + succinate + TRIBOA beta-D-glucoside
Mass and charge balanced.
EC numbers: 1.14.11.59 (2,4-dihydroxy-1,4-benzoxazin-3-one-glucoside dioxygenase); 1.14.20.2 (Transferred entry: 1.14.11.59)

The same reaction in each source database:
- KEGG R08972 ((2R)-4-hydroxy-3-oxo-3,4-dihydro-2H-1,4-benzoxazin-2-yl beta-D-glucopyranoside:oxygen oxidoreductase (7-hydroxylating)): DIBOA-glucoside + 2-Oxoglutarate + Oxygen <=> TRIBOA-glucoside + Succinate + CO2
- MetaCyc RXN-6685: DIBOA-beta-D-glucoside + dioxygen + 2-oxoglutarate => TRIBOA-beta-D-glucoside + succinate + CO2
- Rhea 32115: DIBOA beta-D-glucoside + 2-oxoglutarate + O2 = TRIBOA beta-D-glucoside + succinate + CO2
- ModelSEED rxn14081 ((2R)-4-hydroxy-3-oxo-3,4-dihydro-2H-1,4-benzoxazin-2-yl beta-D-glucopyranoside:oxygen oxidoreductase (7-hydroxylating); DIBOA-glucoside,2-oxoglutarate:oxygen oxidoreductase; R08972): O2 + 2-Oxoglutarate + DIBOA-glucoside = CO2 + Succinate + TRIBOA-glucoside
- ModelSEED rxn24194 (DIBOA-glucoside dioxygenase; 2,4-dihydroxy-1,4-benzoxazin-3-one-glucoside dioxygenase; RXN-6685.c): O2 + 2-Oxoglutarate + (2R)-4-hydroxy-3-oxo-3,4-dihydro-2H-1,4-benzoxazin-2-yl beta-D-glucopyranoside = CO2 + Succinate + (2R)-4,7-dihydroxy-3-oxo-3,4-dihydro-2H-1,4-benzoxazin-2-yl beta-D-glucopyranoside
